Operon: appY
Species: Escherichia coli K-12 MG1655
Database: RegulonDB 14.5
Location: 583681-584430, forward strand
Promoter sequences: the transcription start is the capital letter

Genes in order:
1. appY (b0564): DLP12 prophage; DNA-binding transcriptional activator AppY

Transcription units:
- appY, from promoter appYp2 (sigma38), start -25 from appY, sequence gcacatcatcctgattatgattgtgtatttaattggttgttatttgactactatcaacttGttttaattttatgataggtg; activated by ArcA-phosphorylated. Weak evidence, PMID 21398637, 8626281, 9079897.
- appY, from promoter appYp3 (sigma70), start -101 from appY, sequence atacatataataatttaatcttaaatgaaatttattaaaatttgcaaactataattttgtGtataaaaatataaatgcaca. Weak evidence, PMID 21398637.
- appY, from promoter appYp1 (sigma70), start -114 from appY, sequence aataaaaaacaacatacatataataatttaatcttaaatgaaatttattaaaatttgcaaActataattttgtgtataaaa; repressed by H-NS, DpiA-phosphorylated. Weak evidence.
